MNXR193285: oleoyl-[acyl-carrier-protein] hydrolase

Reaction: (S)-14-Methylhexadecanoic acid + a soluble [acyl-carrier protein] = a (14S)-14-methylhexadecanoyl-[acp] + H2O
Mass and charge balanced.
EC numbers: 3.1.2.14 (oleoyl-[acyl-carrier-protein] hydrolase)

The same reaction in each source database:
- MetaCyc RXN-21638: a (14S)-14-methylhexadecanoyl-[acp] + H2O => (14S)-14-methylhexadecanoate + a soluble [acyl-carrier protein] + H+
